Pathway: peptidoglycan recycling
Organism: Salmonella paratyphi A (strain AKU_12601)

Class: Cell wall biogenesis

Member: Anhydro-N-acetylmuramic acid kinase, gene anmK (SSPA1307), UniProt B5BKC3, EC 2.7.1.170
  1,6-anhydro-N-acetyl-beta-muramate + ATP + H2O = N-acetyl-D-muramate 6-phosphate + ADP + H(+) [RHEA:24952]
  Function: Catalyzes the specific phosphorylation of 1,6-anhydro-N-acetylmuramic acid (anhMurNAc) with the simultaneous cleavage of the 1,6-anhydro ring, generating MurNAc-6-P. Is required for the utilization of anhMurNAc either imported from the medium or derived from its own cell wall murein, and thus plays a role in cell wall recycling.
  Evidence for the pathway: by sequence model
Member: N-acetylmuramic acid 6-phosphate etherase, gene murQ (SSPA0279), UniProt B5BAU0, EC 4.2.1.126
  N-acetyl-D-muramate 6-phosphate + H2O = N-acetyl-D-glucosamine 6-phosphate + (R)-lactate [RHEA:26410]
  Function: Specifically catalyzes the cleavage of the D-lactyl ether substituent of MurNAc 6-phosphate, producing GlcNAc 6-phosphate and D-lactate. Together with AnmK, is also required for the utilization of anhydro-N-acetylmuramic acid (anhMurNAc) either imported from the medium or derived from its own cell wall murein, and thus plays a role in cell wall recycling.
  Evidence for the pathway: by sequence model
Member: N-acetyl-D-glucosamine kinase, gene nagK (SSPA1515), UniProt B5BAF5, EC 2.7.1.59
  N-acetyl-D-glucosamine + ATP = N-acetyl-D-glucosamine 6-phosphate + ADP + H(+) [RHEA:17417]
  Evidence for the pathway: by sequence model
